Tungsten Compounds
Rattus norvegicus, Comparative Toxicogenomics Database, MeSH D017973

Effects on cell and tissue processes:
- Tungsten Compounds results in decreased cell population proliferation, in Muscle, Skeletal, Cell Line (PMID 25620057)
- Tungsten Compounds results in increased cellular response to DNA damage stimulus, in Muscle, Skeletal, Cell Line (PMID 25620057)
